Selenocysteinyl-tRNA(Sec) biosynthesis in Hydrogenovibrio crunogenus (strain DSM 25203 / XCL-2) (Thiomicrospira crunogena)

Class: Aminoacyl-tRNA biosynthesis

Sub-pathway: L-seryl-tRNA(Sec) from L-serine and tRNA(Sec)
Step 1 of 1: Serine--tRNA ligase, gene serS (Tcr_0768), UniProt Q31HK9, EC 6.1.1.11
  tRNA(Ser) + L-serine + ATP = L-seryl-tRNA(Ser) + AMP + diphosphate + H(+) [RHEA:12292]
  tRNA(Sec) + L-serine + ATP = L-seryl-tRNA(Sec) + AMP + diphosphate + H(+) [RHEA:42580]
  Location: Cytoplasm
  Evidence for the pathway: by sequence model
